Wnt Signaling and Mammary Stem Cells
Wnt and Mammary Stem Cells: Hormones Can't Fly Wingless. Kevin Roarty, et al. Curr Opin Pharmacol. ;10(6):643-649. PMC2981611, Figure 1

Wnt signaling is broadly divided into ß-catenin-dependent and ß-catenin-independent pathways. The ß-catenin-dependent pathway is involved in the stabilization of ß-catenin by the dissociation of a destruction complex that normally phosphorylates and targets ß-catenin for degradation. These signals require Fzd receptors to recruit the LRP co-receptor. ß-catenin-independent pathways encompass a broad range of outputs, dictated by the receptor context and downstream signals chosen. The newly discovered receptor tyrosine kinases Ror and Ryk provide another level of Wnt regulation in addition to Fzd. Within the Wnt family, there are 19 individual Wnt genes along with 10 different Frizzled receptors, illustrating the complexity governing this pathway and the multitude of Wnt-receptor combinations. The secreted Wnt inhibitors, Sfrps and Wifs, can regulate signaling in the extracellular space by sequestering Wnts away from their receptors. Wnt/ß-catenin-independent pathways can antagonize the ß-catenin-dependent pathway, revealing that these pathways are far more integrated than originally thought.

Automatic matches of the figure's words to Homo sapiens gene names (unchecked): LRP5, LRP6, RYK, ROR2, SRC, CTNNB1
